# TADA1
Organism: Homo sapiens
Modification: acetylation
Protein name: Transcriptional adapter 1

Substrates and sites (the sources may list a subunit or partner of the modifying enzyme):
- H3-3B: Lys10 [SIGNOR; PMID 34811519]; Lys15 [SIGNOR; PMID 34811519]
- H3-4: Lys10 [SIGNOR; PMID 34811519]; Lys15 [SIGNOR; PMID 34811519]
- H3-5: Lys10 [SIGNOR; PMID 34811519]; Lys15 [SIGNOR; PMID 34811519]
- H3-7: Lys10 [SIGNOR; PMID 34811519]; Lys15 [SIGNOR; PMID 34811519]
- H3C13: Lys10 [SIGNOR; PMID 34811519]; Lys15 [SIGNOR; PMID 34811519]
- H3C3: Lys10 [SIGNOR; PMID 34811519]; Lys15 [SIGNOR; PMID 34811519]
- H3Y1: Lys10 [SIGNOR; PMID 34811519]
- H3Y2: Lys10 [SIGNOR; PMID 34811519]